Equation: 2-O-(alpha-D-glucopyranosyl)glycerol + phosphate = alpha-D-glucose 1-phosphate + glycerol
Left side:
- 2-O-(alpha-D-glucopyranosyl)glycerol [2-O-(α-D-glucopyranosyl)glycerol]: CHEBI:82766; formula C9H18O8, charge 0; SMILES OCC(CO)O[C@H]1O[C@H](CO)[C@@H](O)[C@H](O)[C@H]1O
- phosphate [hydrogenphosphate]: CHEBI:43474; formula HO4P, charge -2; SMILES O=P([O-])([O-])O
Right side:
- alpha-D-glucose 1-phosphate [α-D-glucose 1-phosphate(2−)]: CHEBI:58601; formula C6H11O9P, charge -2; SMILES O=P([O-])([O-])O[C@H]1O[C@H](CO)[C@@H](O)[C@H](O)[C@H]1O
- glycerol: CHEBI:17754; formula C3H8O3, charge 0; SMILES OCC(O)CO
Reaction SMILES (left to right): OCC(CO)O[C@H]1O[C@H](CO)[C@@H](O)[C@H](O)[C@H]1O.O=P([O-])([O-])O>>O=P([O-])([O-])O[C@H]1O[C@H](CO)[C@@H](O)[C@H](O)[C@H]1O.OCC(O)CO
Status: approved, chemically balanced.

Enzymes curated in Swiss-Prot (1 proteins, 1 organisms):
- Marinobacter adhaerens (strain DSM 23420 / HP15): gtfA (E4PMA5; experimental; PMID:29470619)

Literature: PMID:29470619

Enzyme classification: EC 2.4.1.359, glucosylglycerol phosphorylase (configuration-retaining)
Cross-references: MetaCyc RXN-19624
Rhea entry RHEA:56416.
